Reigniting hope in cancer treatment: the promise and pitfalls of IL-2 and IL-2R targeting strategies
Reigniting hope in cancer treatment: the promise and pitfalls of IL-2 and IL-2R targeting strategies. Shan Muhammad, et al. Mol Cancer. 2023;22:121. PMC10385932, F1

This diagram provides a comprehensive illustration of the interleukin-2 (IL-2) and interleukin-2 receptor (IL-2R) pathway within the tumor microenvironment, detailing its intrinsic role in tumor immunology. IL-2R, encompassing three distinct chains—IL-2Rα (CD25), IL-2Rβ (CD122), and γc (CD132)—comes in three unique forms formed by different combinations of these chains. The depicted schematic demonstrates how the IL-2/IL-2R pathway activates Janus kinase 1 (JAK1) and Janus kinase 3 (JAK3) following their phosphorylation, thereby prompting the downstream signaling across multiple specialized pathways. Each of these pathways displays unique modulation within regulatory T cells (Treg cells), differing distinctly from effector T cells (Teff) or conventional T cells (Tconv). Notable components that demonstrate increased activity within Treg cells, in comparison to Teff or Tconv cells, include the signal transducer and activator of transcription 5 (STAT5) and phosphatase and tensin homolog (PTEN). On the other hand, the phosphatidylinositol 3-kinase (PI3K)/Akt and mitogen-activated protein kinase (MAPK)/extracellular signal–related kinase (Erk) pathways show enhanced activity within Teff or Tconv cells. Additionally, other significant transcription factors and regulators like IL2-inducible T-cell kinase (ITK), inhibitors of nuclear factor-κB (IκB), Nuclear factor of activated T-cells (NFAT), Activator protein-1 (AP-1), the C-JUN protein—a signal-transducing transcription factor of the AP-1 family, and Protein c-Fos—a proto-oncogene that is the human homolog of the retroviral oncogene v-fos, are also engaged in the IL-2 and IL-2R signaling pathway. These components further modulate the intricate signaling dynamics within the Treg, Teff, and Tconv cells. The Suppressors of Cytokine Signaling1 (SOCS1), a critical regulator of cytokine signaling, is also implicated in this pathway and contributes to the complex interplay of signals within the tumor microenvironment. This detailed insight into the IL-2/IL-2R signaling pathway, along with the roles of the associated proteins, aims to facilitate an enhanced understanding of tumor immunology and could possibly pave the way for novel therapeutic strategies. The figure was created using the online tool https://biorender.com/

Text mining of the figure suggests these Homo sapiens genes: IL2RA, SOCS1, IL2RB, ATF3, JAK1, JAK3, EGR1, ITK
